exonuclease V
KEGG ortholog K17815
Symbol: EXO5
EC: 3.1.-.-

## Genes in model organisms
  Homo sapiens (human): EXO5
  Saccharomyces cerevisiae (budding yeast): EXO5
  Arabidopsis thaliana (thale cress): AT5G60370
  Rattus norvegicus (rat): Exo5
  Schizosaccharomyces pombe (fission yeast): exo5
  Oryza sativa japonica (Japanese rice): 107275835
